Relations of Homo sapiens MIR3920 in Comparative Toxicogenomics Database, through Pathway Commons

MIR3920 is affected by chromium(6+) [PMID 35101437]; sodium arsenite [PMID 28972549].